levoglucosan degradation locus of Bacillus smithii S-2701M (PUL0657)

Experimentally studied polysaccharide utilization locus (dbCAN-PUL).
Substrate: levoglucosan
Direction: degradation
Organism: Bacillus smithii S-2701M
Genome: LC529899.1, 1-7951
Loci: 
Evidence: recombinant protein expression, NMR
PMID: 33208778
CAZyme families: GH109,GH179
Paper: Conversion of levoglucosan into glucose by the coordination of four enzymes through oxidation, elimination, hydration, and reduction. 33208778, Sci Rep. 2020 Nov 18;10(1):20066. doi: 10.1038/s41598-020-77133-8.

Levoglucosan (LG) is an anhydrosugar produced through glucan pyrolysis and is widely found in nature. We previously isolated an LG-utilizing thermophile, Bacillus smithii S-2701M, and suggested that this bacterium may have a metabolic pathway from LG to glucose, initiated by LG dehydrogenase (LGDH). Here, we completely elucidated the metabolic pathway of LG involving three novel enzymes in addition to LGDH. In the S-2701M genome, three genes expected to be involved in the LG metabolism were found in the vicinity of the LGDH gene locus. These four genes including LGDH gene (lgdA, lgdB1, lgdB2, and lgdC) were expressed in Escherichia coli and purified to obtain functional recombinant proteins. Thin layer chromatography analyses of the reactions with the combination of the four enzymes elucidated the following metabolic pathway: LgdA (LGDH) catalyzes 3-dehydrogenation of LG to produce 3-keto-LG, which undergoes beta-elimination of 3-keto-LG by LgdB1, followed by hydration to produce 3-keto-D-glucose by LgdB2; next, LgdC reduces 3-keto-D-glucose to glucose. This sequential reaction mechanism resembles that proposed for an enzyme belonging to glycoside hydrolase family 4, and results in the observational hydrolysis of LG into glucose with coordination of the four enzymes.

Genes in order:

BCB28820.1 (lgdB1), 1-822 (+): beta-eliminase
BCB28821.1, 850-2010 (+): signal transduction protein, Peripla_BP_1
BCB28822.1, 2059-3243 (+): CAZyme, GH179
BCB28823.1, 3314-4801 (+): transporter, TC 3.A.1.2.19
BCB28824.1, 4782-5180 (+): hypothetical protein
BCB28825.1, 5246-5785 (+): transporter, TC 3.A.1.2.1
BCB28826.1, 5808-6968 (+): CAZyme, GH109
BCB28827.1 (lgdB2), 6980-7951 (+): 3-ketoglucose dehydratase